Organism: Mus musculus
Source: PhosphoSitePlus regulatory sites

Modified sites with a known effect (1):
- S225 phosphorylation: RNLYREGsSIGAIDS | domain Citrate_synt | function: enzymatic activity, inhibited | PMID 31628154

Protein: Cs (citrate synthase)
Protein type: Carbohydrate Metabolism - citrate (TCA) cycle; Carbohydrate Metabolism - glyoxylate and dicarboxylate; EC 2.3.3.1; Mitochondrial; Transferase
UniProt: Q9CZU6
